Reaction: 1-methyl-7H-xanthine (MNXM1106901) + NAD(P)H (MNXM162231) + O2 (MNXM735438) = formaldehyde (MNXM1364673) + NAD(P) (MNXM137) + xanthine (MNXM174) + H2O (WATER)
Not balanced or not checked.
Compounds:
- 1-methyl-7H-xanthine (MNXM1106901; chebi:68444), C6H6N4O2, charge 0, SMILES CN1C(=O)NC2=C(NC=N2)C1=O
- NAD(P)H (MNXM162231; metacycM:NADH-P-OR-NOP), C21H26N7O14P2*, charge -2, SMILES [*]O[C@@H]1[C@H](O)[C@@H](COP(=O)([O-])OP(=O)([O-])OC[C@H]2O[C@@H](N3C=CCC(C(N)=O)=C3)[C@H](O)[C@@H]2O)O[C@H]1N1C=NC2=C1N=CN=C2N
- O2 (MNXM735438; chebi:15379), O2, charge 0, SMILES O=O
- formaldehyde (MNXM1364673; chebi:16842), CH2O, charge 0, SMILES [H]C([H])=O
- NAD(P) (MNXM137; metacycM:NAD-P-OR-NOP), C21H25N7O14P2*, charge -1, SMILES [*]O[C@@H]1[C@H](O)[C@@H](COP(=O)([O-])OP(=O)([O-])OC[C@H]2O[C@@H]([N+]3=CC=CC(C(N)=O)=C3)[C@H](O)[C@@H]2O)O[C@H]1N1C=NC2=C(N)N=CN=C21
- xanthine (MNXM174; chebi:17712), C5H4N4O2, charge 0, SMILES O=C1NC(=O)C2=C(NC=N2)N1
- H2O (WATER; mnx:WATER), H2O, charge 0, SMILES [H]O[H]

The same reaction in each source database:
- MetaCyc: 1-methylxanthine + NAD(P)H + dioxygen + H+ => xanthine + NAD(P)+ + formaldehyde + H2O
- ModelSEED: O2 + H+ + 1-Methylxanthine + NADH-P-OR-NOP = H2O + Formaldehyde + XAN + NAD-P-OR-NOP

Names: RXN-12485.c; methylxanthine N(1)-demethylase
EC numbers: 1.14.13.178 (methylxanthine N(1)-demethylase)
Source identifiers: MetaCyc RXN-13111, ModelSEED rxn22941
MetaNetX MNXR117913
